# LP-44
Type: synthetic organic

Targets:
1. 5-HT1A receptor [HTR1A] (agonist; pKi 7.3; human; PMID 17649988)
2. 5-HT2A receptor [HTR2A] (agonist; pKi 6.5; human; PMID 17649988)
3. 5-HT7 receptor [HTR7] (agonist, selective; pKi 9.7; human; PMID 17649988)
4. D2 receptor [DRD2] (agonist; pKi 8.1; human; PMID 17649988)